Organism: Bartonella henselae (strain ATCC 49882 / DSM 28221 / CCUG 30454 / Houston 1) (Rochalimaea henselae)

Sub-pathway: 7,8-dihydroneopterin triphosphate from GTP
Step 1 of 1: GTP cyclohydrolase 1, gene folE (BH07690), UniProt Q6G3J8, EC 3.5.4.16
  GTP + H2O = 7,8-dihydroneopterin 3'-triphosphate + formate + H(+) [RHEA:17473]
  Evidence for the pathway: by sequence model

Pathway: 7,8-dihydroneopterin triphosphate biosynthesis (cofactor biosynthesis) in Bartonella henselae (strain ATCC 49882 / DSM 28221 / CCUG 30454 / Houston 1) (Rochalimaea henselae).
